Abcd1 (MGI:MGI:1349215)
Organism: Mus musculus
Type: Gene Ontology causal activity model

Other statements:
- Abcd1 (located in mitochondrion) [high throughput direct assay: PMID 18614015]